diphosphate(3-)
Type: small molecule
Organism: Homo sapiens
Identifier: CHEBI:33019

Curated causal relations that act on it:
- AARS1 (Alanine--tRNA ligase, cytoplasmic) up-regulates the quantity of diphosphate(3-) (small molecule) by chemical modification.
  Evidence (PMID 32314272; Homo sapiens): Alanyl-tRNA synthetase 1 (AARS1) gene encodes a ubiquitously expressed class II enzyme that catalyzes the attachment of alanine to the cognate tRNA. AARS1 mutations are frequently responsible for autosomal dominant Charcot-Marie-Tooth disease type 2N (CMT2N).
- APRT (Adenine phosphoribosyltransferase) up-regulates the quantity of diphosphate(3-) (small molecule) by chemical modification.
  Evidence (PMID 15196008; Homo sapiens): In mammals, adenine phosphoribosyltransferase (APRT, EC 2.4.2.7) is present in all tissues and provides the only known mechanism for the metabolic salvage of adenine resulting from the polyamine biosynthesis pathway or from dietary sources. Phosphoribosyltransferases (PRTases) catalyze the displacement of a PRPP α-1'-pyrophosphate through a nitrogen-containing nucleophile. The reaction products are a β-1-substituted ribose 5'-phosphate and a free pyrophosphate (PP)
- CARS1 (Cysteine--tRNA ligase, cytoplasmic) up-regulates the quantity of diphosphate(3-) (small molecule) by chemical modification.
  Evidence (PMID 11347887; Homo sapiens): Cysteinyl-tRNA synthetase catalyzes the addition of cysteine to its cognate tRNA. Here we report the isolation of a fulllength cDNA that encodes a protein of 748 amino acids. The predicted protein sequence shows considerable similarity to other eukaryotic cysteinyltRNA synthetases in the carboxylterminus. Expression of the fulllength and alternative forms of the enzyme in E. coli generated functional proteins that were active in aminoacylation of human cytoplasmic tRNA with cysteine.
- GARS1 (Glycine--tRNA ligase) up-regulates the quantity of diphosphate(3-) (small molecule) by chemical modification.
  Evidence (PMID 24898252; Homo sapiens): Aminoacyl-tRNA synthetases are an ancient enzyme family that specifically charges tRNA molecules with cognate amino acids for protein synthesis. Glycyl- tRNA synthetase (GlyRS) is one of the most intriguing aminoacyl-tRNA synthetases due to its divergent quaternary structure and abnormal charging properties. . In this study we report crystal structures of wild type and mutant hGlyRS in complex with tRNA and with small substrates and describe the molecular details of enzymatic recognition of the key tRNA identity elements in the acceptor stem and the anticodon loop.
- HARS1 (Histidine--tRNA ligase, cytoplasmic) up-regulates the quantity of diphosphate(3-) (small molecule) by chemical modification.
  Evidence (PMID 10430027; Homo sapiens): Histidyl-tRNA synthetase (HisRS) is responsible for the synthesis of histidyl-transfer RNA, which is essential for the incorporation of histidine into proteins. This amino acid has uniquely moderate basic properties and is an important group in many catalytic functions of enzymes.
- Multiaminoacyl-tRNA synthetase (complex: EEF1E1, EPRS1, DARS1, IARS1, QARS1, RARS1, MARS1, AIMP1, AIMP2, KARS1, LARS1) up-regulates the quantity of diphosphate(3-) (small molecule) by chemical modification.
  Evidence (PMID 28271488; Homo sapiens): Aminoacyl-tRNA synthetases (AARSs) are essential enzymes that specifically aminoacylate one tRNA molecule by the cognate amino acid. In mammals, nine synthetases, those specific for amino acids Arg, Asp, Gln, Glu, Ile, Leu, Lys, Met and Pro, associate into a multi-aminoacyl-tRNA synthetase complex, an association which is believed to play a key role in the cellular organization of translation, but also in the regulation of the translational and nontranslational functions of these enzymes.
- NARS1 (Asparagine--tRNA ligase, cytoplasmic) up-regulates the quantity of diphosphate(3-) (small molecule) by chemical modification.
  Evidence (PMID 32788587; Homo sapiens): Asparaginyl-tRNA synthetase1 (NARS1) is a member of the ubiquitously expressed cytoplasmic Class IIa family of tRNA synthetases required for protein translation. Asparaginyl-tRNA synthetase1 (NARS1) belongs to the class IIa family, based upon a 7 beta-strand protein structure. There are two NARS genes: NARS1 functions in the cytoplasm while NARS2 functions in mitochondria, solely responsible for asparagine tRNA charging in these locations.
- NARS2 (Asparaginyl-tRNA synthetase) up-regulates the quantity of diphosphate(3-) (small molecule) by chemical modification.
  Evidence (PMID 32788587; Homo sapiens): Asparaginyl-tRNA synthetase1 (NARS1) is a member of the ubiquitously expressed cytoplasmic Class IIa family of tRNA synthetases required for protein translation. Asparaginyl-tRNA synthetase1 (NARS1) belongs to the class IIa family, based upon a 7 beta-strand protein structure. There are two NARS genes: NARS1 functions in the cytoplasm while NARS2 functions in mitochondria, solely responsible for asparagine tRNA charging in these locations.
- Phenylalanyl-tRNA synthetase (complex: FARSB, FARSA) up-regulates the quantity of diphosphate(3-) (small molecule) by chemical modification.
  Evidence (PMID 20223217; Homo sapiens): Here we report crystal structure of hcPheRS complexed with phenylalanine at 3.3 Å resolution. An essential feature of hcPheRS is a novel fold formed by the N-terminal part of the α subunit, whose functional role in tRNAPhe binding and complex formation was studied by truncation mutagenesis. Phenylalanine activation and formation of Phe-tRNAPhe catalyzed by modified hcPheRS have been compared with those of the wild-type enzyme. HcPheRS is a heterotetramer built of two αβ heterodimers.
- SARS1 (Serine--tRNA ligase, cytoplasmic) up-regulates the quantity of diphosphate(3-) (small molecule) by chemical modification.
  Evidence (PMID 24095058; Homo sapiens): As a member of the aminoacyl-tRNA synthetase family, seryl-tRNA synthetase (SerRS) catalyzes the aminoacylation reaction that charges serine onto its cognate tRNA for protein synthesis
- TARS1 (Threonine--tRNA ligase 1, cytoplasmic) up-regulates the quantity of diphosphate(3-) (small molecule) by chemical modification.
  Evidence (PMID 25824639; Homo sapiens): Here we show, using X-ray crystal structures and functional analyses, that a single molecule of borrelidin simultaneously occupies four distinct subsites within the catalytic domain of bacterial and human ThrRSs. These include the three substrate-binding sites for amino acid, ATP and tRNA associated with aminoacylation, and a fourth 'orthogonal' subsite created as a consequence of binding.
- VARS1 (Valine--tRNA ligase) up-regulates the quantity of diphosphate(3-) (small molecule) by chemical modification.
  Evidence (PMID 30755602; Homo sapiens): Aminoacyl-tRNA synthetases (ARSs) function to transfer amino acids to cognate tRNA molecules, which are required for protein translation. VARS encodes the only known valine cytoplasmic-localized aminoacyl-tRNA synthetase.
- WARS1 (Tryptophan--tRNA ligase, cytoplasmic) up-regulates the quantity of diphosphate(3-) (small molecule) by chemical modification.
  Evidence (PMID 14660560; Homo sapiens): Aminoacyl-tRNA synthetases (aaRSs)1 are a family of ancient enzymes that catalyze amino acid activation by ATP and the subsequent aminoacylation to its cognate tRNA. Alternative splicing produces two forms of hTrpRS in human cells: full-length hTrpRS (residues 1-471) and mini-hTrpRS (residues 48-471)
- YARS1 (Tyrosine--tRNA ligase, cytoplasmic) up-regulates the quantity of diphosphate(3-) (small molecule) by chemical modification.
  Evidence (PMID 16429158; Homo sapiens): YARS (also known as TyrRS) catalyzes the aminoacylation of tRNATyr with tyrosine by a two-step mechanism. Tyrosine is first activated by ATP to form tyrosyl-adenylate and is then transferred to tRNATyr